EC 2.4.2.14, amidophosphoribosyltransferase (SABIO-RK enzyme)
Other names: 5-phospho-beta-D-ribosylamine:diphosphate phospho-alpha-D-ribosyltransferase (glutamate-amidating); phosphoribosyldiphosphate 5-amidotransferase; glutamine phosphoribosyldiphosphate amidotransferase; alpha-5-phosphoribosyl-1-pyrophosphate amidotransferase; 5'-phosphoribosylpyrophosphate amidotransferase; 5-phosphoribosyl-1-pyrophosphate amidotransferase; 5-phosphororibosyl-1-pyrophosphate amidotransferase; glutamine 5-phosphoribosylpyrophosphate amidotransferase; glutamine ribosylpyrophosphate 5-phosphate amidotransferase; phosphoribose pyrophosphate amidotransferase; phosphoribosyl pyrophosphate amidotransferase; phosphoribosylpyrophosphate glutamyl amidotransferase; 5-phosphoribosylamine:diphosphate phospho-alpha-D-ribosyltransferase (glutamate-amidating)
Class: Transferases > Glycosyltransferases > Pentosyltransferases

Reactions measured:
- L-Glutamate + Diphosphate + 5-Phospho-beta-D-ribosylamine <-> H2O + L-Glutamine + 5-Phospho-alpha-D-ribose 1-diphosphate
- H2O + L-Glutamine <-> L-Glutamate + NH3
- H2O + NH3 + 5-Phospho-alpha-D-ribose 1-diphosphate <-> Diphosphate + 5-Phospho-beta-D-ribosylamine
- L-Glutamine + Amidophosphoribosyltransferase <-> Enzyme-ligand complex
- 5-Phospho-alpha-D-ribose 1-diphosphate + Amidophosphoribosyltransferase <-> Enzyme-ligand complex